RBPJ: innate immunity interactions
Curated in InnateDB. Organism: Homo sapiens.

- GATA3 physically associates with the RBPJ gene (physical association; RBPJ DNA). chromatin immunoprecipitation assay, T-helper 1 cell, peripheral blood, PMID 23232398
- GATA3 physically associates with the RBPJ gene (physical association; RBPJ DNA). chromatin immunoprecipitation assay, T-helper 2 cell, peripheral blood, PMID 23232398
- TBX21 (T-bet) physically associates with the RBPJ gene (physical association; RBPJ DNA). chromatin immunoprecipitation assay, T-helper 1 cell, peripheral blood, PMID 23232398